scolymoside
Homo sapiens, Comparative Toxicogenomics Database, MeSH C458139

Interactions in context:
- scolymoside inhibits the reaction [HMGB1 protein results in increased activity of MAPK1 protein] (PMID 26243020)
- scolymoside inhibits the reaction [HMGB1 protein results in increased activity of MAPK3 protein] (PMID 26243020)
- scolymoside inhibits the reaction [HMGB1 protein results in increased secretion of IL6 protein] (PMID 26243020)
- scolymoside inhibits the reaction [HMGB1 protein results in increased secretion of TNF protein] (PMID 26243020)
- scolymoside inhibits the reaction [Lipopolysaccharides results in increased secretion of HMGB1 protein] (PMID 26243020)
- scolymoside inhibits the reaction [TGFBI protein results in increased expression of ICAM1 protein] (PMID 26084452)
- scolymoside inhibits the reaction [Polyphosphates results in increased secretion of IL6 protein] (PMID 26621502)
- scolymoside inhibits the reaction [TGFBI protein results in increased secretion of IL6 protein] (PMID 26084452)
- scolymoside inhibits the reaction [TGFBI protein results in increased activity of MAPK1 protein] (PMID 26084452)
- scolymoside inhibits the reaction [TGFBI protein results in increased activity of MAPK3 protein] (PMID 26084452)
- scolymoside inhibits the reaction [TGFBI protein results in increased activity of RELA protein] (PMID 26084452)
- scolymoside inhibits the reaction [TGFBI protein results in increased expression of SELP protein] (PMID 26084452)
- scolymoside inhibits the reaction [Lipopolysaccharides results in increased secretion of TGFBI protein] (PMID 26084452)
- scolymoside inhibits the reaction [TGFBI protein results in increased expression of VCAM1 protein] (PMID 26084452)
- scolymoside inhibits the reaction [TGFBI protein results in increased secretion of TNF protein] (PMID 26084452)
- scolymoside inhibits the reaction [Polyphosphates results in increased secretion of TNF protein] (PMID 26621502)

Effects on cell and tissue processes:
- scolymoside inhibits the reaction [Glucose results in increased cell adhesion], in Human Umbilical Vein Endothelial Cells, Monocytes (PMID 26766560)
- scolymoside inhibits the reaction [HMGB1 protein results in increased leukocyte adhesion to vascular endothelial cell], in Human Umbilical Vein Endothelial Cells, Leukocytes (PMID 26243020)
- scolymoside inhibits the reaction [Polyphosphates results in increased positive regulation of leukocyte adhesion to vascular endothelial cell], in Human Umbilical Vein Endothelial Cells, Leukocytes (PMID 26621502)
- scolymoside inhibits the reaction [HMGB1 protein results in increased positive regulation of leukocyte migration], in Human Umbilical Vein Endothelial Cells, Leukocytes (PMID 26243020)
- scolymoside inhibits the reaction [Glucose results in increased positive regulation of NIK/NF-kappaB signaling], in Human Umbilical Vein Endothelial Cells (PMID 26766560)
- scolymoside inhibits the reaction [HMGB1 protein results in increased positive regulation of NIK/NF-kappaB signaling], in Human Umbilical Vein Endothelial Cells (PMID 26243020)
- scolymoside inhibits the reaction [Polyphosphates results in increased positive regulation of NIK/NF-kappaB signaling], in Human Umbilical Vein Endothelial Cells (PMID 26621502)
- scolymoside inhibits the reaction [[Glucose results in increased reactive oxygen species biosynthetic process] which results in increased abundance of Reactive Oxygen Species], in Human Umbilical Vein Endothelial Cells (PMID 26766560)
- scolymoside inhibits the reaction [Glucose results in increased regulation of vascular permeability], in Human Umbilical Vein Endothelial Cells (PMID 26766560)
- scolymoside inhibits the reaction [TGFBI protein results in increased regulation of vascular permeability], in Human Umbilical Vein Endothelial Cells (PMID 26084452)
